MNXR152322: monoglucosyldiacylglycerol synthase

Reaction: UDP (MNXM1102128) + H(+) (MNXM1) + a 1,2-diacyl-3-O-(beta-D-glucopyranosyl)-sn-glycerol (MNXM726130) = UDP-alpha-D-glucose (MNXM1364019) + a 1,2-diacyl-sn-glycerol (MNXM738562)
Mass and charge balanced.
Compounds:
- UDP (MNXM1102128; chebi:58223), C9H11N2O12P2, charge -3, SMILES O=C1C=CN([C@@H]2O[C@H](COP(=O)([O-])OP(=O)([O-])[O-])[C@@H](O)[C@H]2O)C(=O)N1
- H(+) (MNXM1; mnx:PROTON), H, charge 1, SMILES [H+]
- a 1,2-diacyl-3-O-(beta-D-glucopyranosyl)-sn-glycerol (MNXM726130; metacycM:D-Glucosyl-12-diacyl-glycerols), C11H16O10*2, charge 0, SMILES [*]C(=O)OC[C@H](CO[C@@H]1O[C@H](CO)[C@@H](O)[C@H](O)[C@H]1O)OC([*])=O
- UDP-alpha-D-glucose (MNXM1364019; chebi:58885), C15H22N2O17P2, charge -2, SMILES O=C1C=CN([C@@H]2O[C@H](COP(=O)([O-])OP(=O)([O-])O[C@H]3O[C@H](CO)[C@@H](O)[C@H](O)[C@H]3O)[C@@H](O)[C@H]2O)C(=O)N1
- a 1,2-diacyl-sn-glycerol (MNXM738562; metacycM:DIACYLGLYCEROL), C5H6O5*2, charge 0, SMILES [*]C(=O)OC[C@H](CO)OC([*])=O
EC numbers: 2.4.1.336 (monoglucosyldiacylglycerol synthase)

The same reaction in each source database:
- MetaCyc RXN-16648: UDP-alpha-D-glucose + a 1,2-diacyl-sn-glycerol => a 1,2-diacyl-3-O-(beta-D-glucopyranosyl)-sn-glycerol + UDP + H+
